a 5'-end (N(7)-methyl 5'-triphosphoguanosine)-(purine-ribonucleoside) in mRNA + S-adenosyl-L-methionine = a 5'-end (N(7)-methyl 5'-triphosphoguanosine)-(2'-O-methyl-purine-ribonucleoside) in mRNA + S-adenosyl-L-homocysteine + H(+)
Rhea reaction RHEA:19617

Left side:
- a 5'-end (N(7)-methyl 5'-triphosphoguanosine)-(purine-ribonucleoside) in mRNA: GENERIC:12925; reactive part a 5'-(N(7)-methyl 5'-triphosphoguanosine)-(purine-ribonucleoside) residue (CHEBI:133968)
- S-adenosyl-L-methionine [S-adenosyl-L-methionine zwitterion]: CHEBI:59789; formula C15H23N6O5S, charge 1; SMILES C[S+](CC[C@H]([NH3+])C(=O)[O-])C[C@H]1O[C@@H](n2cnc3c(N)ncnc32)[C@H](O)[C@@H]1O
Right side:
- a 5'-end (N(7)-methyl 5'-triphosphoguanosine)-(2'-O-methyl-purine-ribonucleoside) in mRNA: GENERIC:12926; reactive part a 5'-(N(7)-methyl 5'-triphosphoguanosine)-(2'-O-methyl-purine-ribonucleoside) residue (CHEBI:133969)
- S-adenosyl-L-homocysteine [S-adenosyl-L-homocysteine zwitterion]: CHEBI:57856; formula C14H20N6O5S, charge 0; SMILES Nc1ncnc2c1ncn2[C@@H]1O[C@H](CSCC[C@H]([NH3+])C(=O)[O-])[C@@H](O)[C@H]1O
- H(+) [hydron]: CHEBI:15378; formula H, charge 1; SMILES [H+]
Reaction SMILES (left to right): *O[C@H]1[C@@H](O)[C@H](*)O[C@@H]1COP(=O)([O-])OP(=O)([O-])OP(=O)([O-])OC[C@H]1O[C@@H](N2C=[N+](C)C3=C2N=C(N)NC3=O)[C@H](O)[C@@H]1O.C[S+](CC[C@H]([NH3+])C(=O)[O-])C[C@H]1O[C@@H](N2C=NC3=C2N=CN=C3N)[C@H](O)[C@@H]1O>>*O[C@H]1[C@@H](OC)[C@H](*)O[C@@H]1COP(=O)([O-])OP(=O)([O-])OP(=O)([O-])OC[C@H]1O[C@@H](N2C=[N+](C)C3=C2N=C(N)NC3=O)[C@H](O)[C@@H]1O.NC1=NC=NC2=C1N=CN2[C@@H]1O[C@H](CSCC[C@H]([NH3+])C(=O)[O-])[C@@H](O)[C@H]1O.[H+]
Status: approved, chemically balanced.
Gene Ontology function: GO:0004483 methyltransferase cap1 activity
Cross-references: KEGG R03922
Specific form of: a 5'-end (N(7)-methyl 5'-triphosphoguanosine)-ribonucleoside in mRNA + S-adenosyl-L-methionine = a 5'-end (N(7)-methyl 5'-triphosphoguanosine)-(2'-O-methyl-ribonucleoside) in mRNA + S-adenosyl-L-homocysteine + H(+) (RHEA:67020)
General form of 2 reaction(s):
- a 5'-end (N(7)-methyl 5'-triphosphoguanosine)-adenosine in mRNA + S-adenosyl-L-methionine = a 5'-end (N(7)-methyl 5'-triphosphoguanosine)-(2'-O-methyl-adenosine) in mRNA + S-adenosyl-L-homocysteine + H(+) (RHEA:60860)
- a 5'-end (N(7)-methyl 5'-triphosphoguanosine)-guanosine in mRNA + S-adenosyl-L-methionine = a 5'-end (N(7)-methyl 5'-triphosphoguanosine)-(2'-O-methyl-guanosine) in mRNA + S-adenosyl-L-homocysteine + H(+) (RHEA:60864)

Literature: PMID:701282, PMID:1058472, PMID:21310715, PMID:833934, PMID:17606627, PMID:701281, PMID:12610118, PMID:629955
